Xp11.23
Organism: Homo sapiens
Source: CancerGeneCensus, chr band

Members (5):
- GATA1, SSX1, SSX4, TFE3, WAS